Organism: Saccharomyces cerevisiae
Source: UbiBrowser, known E3 ligase substrates

Substrates (4):
- YRA1 (RNA-binding protein YRA1): PMID 30951522
- TRA1 (histone acetyltransferase TRA1): PMID 22199232
- SPT7 (SAGA histone acetyltransferase complex subunit SPT7): PMID 22199232
- NAB2 (mRNA-binding protein NAB2): PMID 22199232

E3 family: HECT
E3 ubiquitin ligase: TOM1 (E3 ubiquitin-protein ligase TOM1)
